Reaction: D-maltose (MNXM1106000) + H2O (WATER) = 2 beta-D-fructose (MNXM1364098)
Mass and charge balanced.

The same reaction in each source database:
- BiGG: 2 D-Fructose = H2O H2O + Maltose C12H22O11

Names: Alpha-Amylase

Source identifiers: BiGG HMR_8582
MetaNetX MNXR158871
